# FGFR2 amplification
KEGG variant 2263v1, Homo sapiens
Type: Gain of function
Gene: FGFR2  fibroblast growth factor receptor 2 isoform 1 precursor

## Variations
amplification; ClinVar: 396706 153718 148679; dbVar: nsv2774502 nsv995712 nsv868923

## Networks
ERK signaling (cancer) (nt06210)
PI3K signaling (cancer) (nt06214)
Gastric cancer (nt06261)
Breast cancer (nt06270)
MAPK signaling (nt06526)
PI3K signaling (nt06530)

## Diseases
Gastric cancer (H00018)
Breast cancer (H00031)

## Drugs that target it
Infigratinib (DG03062): D11611

## References
Hattori Y et al. K-sam, an amplified gene in stomach cancer, is a member of the heparin-binding growth factor receptor genes. Proc Natl Acad Sci U S A 87:5983-7 (1990) PMID:2377625
Riquelme I et al. Molecular classification of gastric cancer: Towards a pathway-driven targeted therapy. Oncotarget 6:24750-79 (2015) doi:10.18632/oncotarget.4990
Vauhkonen M et al. Pathology and molecular biology of gastric cancer. Best Pract Res Clin Gastroenterol 20:651-74 (2006) doi:10.1016/j.bpg.2006.03.016
Katoh M and Nakagama H. FGF receptors: cancer biology and therapeutics. Med Res Rev 34:280-300 (2014) doi:10.1002/med.21288
